5,6-EET
KEGG compound C14768
Also called: (8Z,11Z,14Z)-5,6-Epoxyeicosa-8,11,14-trienoic acid; (8Z,11Z,14Z)-5,6-Epoxyicosa-8,11,14-trienoic acid

## Properties
  Formula: C20H32O3
  Exact mass: 320.2351
  Mol weight: 320.47

## Reactions
  Arachidonate + Oxygen + NADPH + H+ <=> 5,6-EET + NADP+ + H2O (R07052, EC 1.14.14.1, 1.14.14.-)
  5,6-EET + H2O <=> 5,6-DHET (R07111, EC 3.3.2.10)

## Pathways
  Arachidonic acid metabolism (map00590)
  Metabolic pathways (map01100)
  Vascular smooth muscle contraction (map04270)
  Serotonergic synapse (map04726)
  Inflammatory mediator regulation of TRP channels (map04750)
  Ovarian steroidogenesis (map04913)

## Classification
  Lipids > FA  Fatty acyls > FA03 Eicosanoids > FA0308 Epoxyeicosatrienoic acids

## Cross-references
  PubChem: 17395766
  ChEBI: 34450
  LIPIDMAPS: LMFA03080002
  J-GLOBAL: J185.459C
